Organism: Afipia carboxidovorans (strain ATCC 49405 / DSM 1227 / KCTC 32145 / OM5) (Oligotropha carboxidovorans)

Member: Bifunctional protein FolD, gene folD (OCAR_4309), UniProt B6JAU5, EC 1.5.1.5, 3.5.4.9
  (6R)-5,10-methylene-5,6,7,8-tetrahydrofolate + NADP(+) = (6R)-5,10-methenyltetrahydrofolate + NADPH [RHEA:22812]
  (6R)-5,10-methenyltetrahydrofolate + H2O = (6R)-10-formyltetrahydrofolate + H(+) [RHEA:23700]
  Function: Catalyzes the oxidation of 5,10-methylenetetrahydrofolate to 5,10-methenyltetrahydrofolate and then the hydrolysis of 5,10-methenyltetrahydrofolate to 10-formyltetrahydrofolate.
  Evidence for the pathway: by sequence model
Member: Serine hydroxymethyltransferase, gene glyA (OCA5_c21580), UniProt B6JGH9, EC 2.1.2.1
  (6R)-5,10-methylene-5,6,7,8-tetrahydrofolate + glycine + H2O = (6S)-5,6,7,8-tetrahydrofolate + L-serine [RHEA:15481]
  Cofactors: pyridoxal 5'-phosphate
  Location: Cytoplasm
  Function: Catalyzes the reversible interconversion of serine and glycine with tetrahydrofolate (THF) serving as the one-carbon carrier. This reaction serves as the major source of one-carbon groups required for the biosynthesis of purines, thymidylate, methionine, and other important biomolecules. Also exhibits THF-independent aldolase activity toward beta-hydroxyamino acids, producing glycine and aldehydes, via a retro-aldol mechanism.
  Evidence for the pathway: by sequence model

Pathway: tetrahydrofolate interconversion (one-carbon metabolism) in Afipia carboxidovorans (strain ATCC 49405 / DSM 1227 / KCTC 32145 / OM5) (Oligotropha carboxidovorans).
